MNXR195973: S-adenosyl-L-methionine:hydroxyisoflavone 7-O-methyltransferase

Reaction: S-adenosyl-L-homocysteine (MNXM1102167) + H(+) (MNXM1) + prunetin (MNXM9059) = S-adenosyl-L-methionine (MNXM1363767) + genistein (MNXM1476)
Mass and charge balanced.
EC numbers: 2.1.1.150 (isoflavone 7-O-methyltransferase)

The same reaction in each source database:
- KEGG R06794 (S-adenosyl-L-methionine:hydroxyisoflavone 7-O-methyltransferase): Genistein + S-Adenosyl-L-methionine <=> Prunetin + S-Adenosyl-L-homocysteine
- MetaCyc RXN-3642: S-adenosyl-L-methionine + genistein => prunetin + S-adenosyl-L-homocysteine
- ModelSEED rxn04609 (S-adenosyl-L-methionine:hydroxyisoflavone 7-O-methyltransferase; R06794): S-Adenosyl-L-methionine + Genistein = S-Adenosyl-homocysteine + Prunetin
